Data on one enzyme class from the literature (BRENDA) (part 2 of 2)
Reaction: cytosine in single-stranded DNA + H2O = uracil in single-stranded DNA + NH3
Natural substrates and products in Mus musculus: cytosine in single-stranded DNA + H2O -> uracil in single-stranded DNA + NH3 (activation-induced deaminase is the initiator for somatic hypermutation (SHM) and class switch recombination (CSR). The enzyme targets the highly repetitive switch regions of the immunoglobulin heavy chain locus to induce DNA double-strand breaks (DSBs), which can be rejoined, leading to switch of constant regions of antibody. When targeting to variable region exons of IgH and IgL loci, the enzyme predominantly induces point mutations, termed SHM, resulting in increased affinity of antibody for antigen. While somatic hypermutation and class switch recombination (CSR) enhance antibody diversity, AID initiated double-strand breaks and mutations may predispose B cells to carcinogenesis) [Wang 2013]; cytosine in single-stranded DNA + H2O -> uracil in single-stranded DNA + NH3 (activation-induced cytidine deaminase (AID) initiates immunoglobulin class switch DNA recombination (CSR) and somatic hypermutation deaminating deoxycytidines in switch and V(D)J region DNA, respectively, to generate deoxyuracils. Processing of deoxyuracils by uracil DNA glycosylase yields abasic sites, which are excised by apurinic/apyrimidinic endonucleases, eventually generating double strand DNA breaks, the obligatory intermediates of class switch DNA recombination) [Li 2012]; cytosine in single-stranded DNA + H2O -> uracil in single-stranded DNA + NH3 (activation-induced cytidine deaminase (AID) is a mutator enzyme that initiates somatic mutation and class switch recombination in B lymphocytes by introducing uracil:guanine mismatches into DNA. Repair pathways process these mismatches to produce point mutations in the Ig variable region or double-stranded DNA breaks in the switch region DNA. The enzyme can also produce off-target DNA damage, including mutations in oncogenes) [McBride 2008]; cytosine in single-stranded DNA + H2O -> uracil in single-stranded DNA + NH3 (the enzyme initiates class switch recombination and somatic hypermutation of immunoglobulin genes in B lymphocytes. Activation-induced cytidine deaminase also produces off-target DNA damage, including mutations in oncogenes and double-stranded breaks that can serve as substrates for oncogenic chromosomal translocations) [Gazumyan 2011]; cytosine in single-stranded DNA + H2O -> uracil in single-stranded DNA + NH3 (the enzyme induces reproducible DNA breaks at many non-Ig loci in activated B cells) [Staszewski 2011]
Natural substrates and products in Mus musculus: cytosine in single-stranded DNA + H2O -> uracil in single-stranded DNA + NH3 (in response to antigens, B cells undergo two types of genomic alterations to increase antibody diversity. Affinity for antigen can be increased by introduction of point mutations into immunoglobulin heavy (IgH) and immunoglobulin light (IgL) variable regions by somatic hypermutation. Antibody effector functions can be altered by changing the expressed IgH constant region exons through IgH class switch recombination (CSR). Somatic hypermutation and CSR both require the B-cell-specific activation-induced cytidine deaminase protein (AID), which initiates these reactions through its single-stranded DNA-specific cytidine deaminase activity) [Basu 2005]; cytosine in single-stranded DNA + H2O -> uracil in single-stranded DNA + NH3 (activation-induced cytidine deaminase (AID) initiates Ig class switch recombination and somatic hypermutation by producing U:G mismatches in DNA. These mismatches also have the potential to induce DNA damage including double-stranded breaks and chromosome translocations) [McBride 2006]; cytosine in single-stranded DNA + H2O -> uracil in single-stranded DNA + NH3 (the enzyme initiates Ig heavy chain (IgH) class switch recombination and Ig somatic hypermutation (SHM) by deaminating cytidines within, respectively, IgH switch regions and Ig variable region (V) exons) [Cheng 2009]
Substrates and products in Mus musculus: cytosine in single-stranded DNA + H2O -> uracil in single-stranded DNA + NH3 [Wang 2013, Li 2012, McBride 2008, Gazumyan 2011, Basu 2005, McBride 2006, Cheng 2009]; cytosine in single-stranded DNA + H2O -> uracil in single-stranded DNA + NH3 (the enzyme does neither catalyzes cytidine to uridine editing of apoB mRNA nor binds to AU-rich RNA targets) [Muramatsu 1999]; cytosine in single-stranded DNA + H2O -> uracil in single-stranded DNA + NH3 (unlike AID-induced double-strand DNA breaks in immunoglobulin genes, genome-wide activation-induced cytidine deaminase-dependent double-strand DNA breaks are not restricted to transcribed regions and frequently occur within repeated sequence elements, including CA repeats, non-CA tandem repeats, and short interspersed element) [Staszewski 2011]
Inhibitors (-) in Mus musculus: Fe2+ (inhibits AID-mediated dC deamination in a dose-dependent fashion) [Li 2012]; no inhibition by Zn2+, Mn2+, Mg2+, or Ni2+ [Li 2012]
Function in Mus musculus: physiological function (activation-induced cytidine deaminase (AID) initiates immunoglobulin class switch DNA recombination (CSR) and somatic hypermutation deaminating deoxycytidines in switch and V(D)J region DNA,respectively, to generate deoxyuracils. Processing of deoxyuracils by uracil DNA glycosylase yields abasic sites, which are excised by apurinic/apyrimidinic endonucleases, eventually generating double strand DNA breaks, the obligatory intermediates of class switch DNA recombination) [Li 2012]; physiological function (activation-induced cytidine deaminase (AID) is a mutator enzyme that initiates somatic mutation and class switch recombination in B lymphocytes by introducing uracil:guanine mismatches into DNA. Repair pathways process these mismatches to produce point mutations in the Ig variable region or double-stranded DNA breaks in the switch region DNA. The enzyme can also produce off-target DNA damage, including mutations in oncogenes) [McBride 2008]; physiological function (the enzyme initiates class switch recombination and somatic hypermutation of immunoglobulin genes in B lymphocytes. Activation-induced cytidine deaminase also produces off-target DNA damage, including mutations in oncogenes and double-stranded breaks that can serve as substrates for oncogenic chromosomal translocations) [Gazumyan 2011]; physiological function (the enzyme induces reproducible DNA breaks at many non-Ig loci in activated B cells) [Staszewski 2011]; physiological function (in response to antigens, B cells undergo two types of genomic alterations to increase antibody diversity. Affinity for antigen can be increased by introduction of point mutations into immunoglobulin heavy (IgH) and immunoglobulin light (IgL) variable regions by somatic hypermutation. Antibody effector functions can be altered by changing the expressed IgH constant region exons through IgH class switch recombination (CSR). Somatic hypermutation and CSR both require the B-cell-specific activation-induced cytidine deaminase protein (AID), which initiates these reactions through its single-stranded DNA-specific cytidine deaminase activity) [Basu 2005]; physiological function (activation-induced cytidine deaminase (AID) initiates Ig class switch recombination and somatic hypermutation by producing U:G mismatches in DNA. These mismatches also have the potential to induce DNA damage including double-stranded breaks and chromosome translocations) [McBride 2006]; physiological function (AICDA-/- induced pluripotent stem cells fail to achieve the naive pluripotent state and remain primed for differentiation because of a failure to suppress fibroblast growth factor FGF/extracellular signal-regulated kinases ERK signaling. The mutant cells display marked genomic hypermethylation, but suppression of FGF/ERK signaling by AICDA is independent of deaminase activity) [Kumar 2019]
Expression in Mus musculus: up-regulated (expression of activation-induced cytidine deaminase mRNA is induced in splenic B cells that are activated in vitro or by immunizations with sheep red blood cells. In situ hybridization of immunized spleen sections reveals the restricted expression of AID mRNA in developing germinal centers in which modulation of immunoglobulin gene information through somatic hypermutation and class switch recombination takes place) [Muramatsu 1999]
Source tissue in Mus musculus: CH12F3-2 cell [Muramatsu 1999]; B-cell lymphoma cell [Li 2012]; B-lymphocyte [McBride 2008, Gazumyan 2011, Staszewski 2011, Basu 2005, McBride 2006]; B-lymphocyte (AID expression occurs first in pro-B cells and increases on further development, peak AID expression is in immature and T1 B cells from bone marrow, is lower in splenic T1 B cells, and decreases precipitously in the splenic transitional 2 and mature B-cell compartments) [Kuraoka 2011]; AID cDNA is undetectable in totipotent hematopoietic progenitors, and in cells committed to the T lymphocyte or myeloid lineages [Kuraoka 2011]; fibroblast [Kumar 2019]
Post-translational modification in Mus musculus: phosphoprotein (in addition to Ser38, the enzyme is also phosphorylated at position Thr140. Mutation of either Ser38 or Thr140 to Ala does not impact catalytic activity, but interfers with class switching and somatic hypermutation in vivo. Ser38 is equally important for both processes, Thr140 phosphorylation preferentially affects somatic mutation) [McBride 2008]; phosphoprotein (phosphorylation at serine 38 and threonine 140 increases activity. Activation-induced cytidine deaminase activity and its oncogenic potential can be downregulated by phosphorylation of Ser3. This process is controlled by serine/threonine protein phosphatase 2A) [Gazumyan 2011]; phosphoprotein (protein kinase A phosphorylates the Ser38. This phosphorylation event activates the enzyme to enable interaction with replication protein A, thereby augmenting the ability of activation-induced cytidine deaminase to effect class switch recombination in vivo) [Basu 2005]; phosphoprotein (515% of the enzyme expressed in activated B cells is phosphorylated at Ser38. The modified form contributes disproportionately to hypermutation. This form of activation-induced cytidine deaminase is enriched in the chromatin fraction in activated B cells) [McBride 2006]; phosphoprotein (activation-induced cytidine deaminase that is phosphorylated on serine residue 38 interacts with replication protein A, a ssDNA binding protein, to promote deamination of transcribed double-stranded DNA in vitro. The Ser38 phosphorylation site is required for normal class switch recombination and Ig somatic hypermutation in mice) [Cheng 2009]
Variants in Mus musculus: S38A (mutation does not impact catalytic activity, but interfers with class switching and somatic hypermutation in vivo) [McBride 2008]; T140A (mutation does not impact catalytic activity, but interfers with class switching and somatic hypermutation in vivo) [McBride 2008]; S3A (purified recombinant mutant enzyme S3A and wild-type have similar deamination activities on an ssDNA substrate in vitro. AID-/- B cells expressing AIDS3A show a consistently higher percentage of class-switched IgG1-expressing B cells than control enzyme. Mutating S3 to A does not alter catalysis but does result in increased AID activity in class switch recombination) [Gazumyan 2011]; S3D (AID-/- B cells expressing AID-S3D show a consistently higher percentage of class-switched IgG1-expressing B cells than control enzyme. Mutating S3 to A does not alter catalysis but does result in increased AID activity in class switch recombination) [Gazumyan 2011]; S38A (the kinetics of single-stranded DNA deaminase activity for wild-type and S38A mutant enzyme are comparable) [Basu 2005]; S38A (the mutant enzyme shows dimished somatic hypermutation activity on artificial and physiological DNA targets) [McBride 2006]; S38A (mutant form of activation-induced cytidine deaminase that retains similar catalytic activity on ssDNA as wild-type enzyme. The AIDS38A mutant protein is significantly compromised in its ability to mediate somatic hypermutation SHM. B cells homozygous for the AIDS38A mutation show substantially impaired class switch recombination and Ig somatic hypermutation, correlating with inability of AIDS38A to interact with endogenous replication protein A. Mice haploinsufficient for AIDS38A have more severely impaired class switch recombination when compared with mice haploinsufficient for AIDWT, with class switch recombination levels reduced to nearly background levels. These results unequivocally demonstrate that integrity of the AID S38 phosphorylation site is required for normal class switch recombination and Ig somatic hypermutation in mice and support a role for AID phosphorylation at S38 and replication protein A interaction in regulating class switch recombination and Ig somatic hypermutation) [Cheng 2009]; generation of several enzyme-deficient Aicda-/- mice [Kuraoka 2011]
Subunits in Mus musculus: x * 24000, calculation from sequence [Muramatsu 1999]
Molecular weight in Mus musculus: 24000 Da (x * 24000, calculation from sequence) [Muramatsu 1999]
pH optimum in Mus musculus: 7.5 (assay at) [Muramatsu 1999, Li 2012]
Temperature optimum in Mus musculus: 37 °C (assay at) [Muramatsu 1999, Li 2012]
Cloning in Mus musculus: expression of 3H9 VDJ knock-in alleles in genomic DNA of immature/T1, mature follicular B cells, and thymocytes from 3H9 and 3H9.Aicda-/- mice, quantitative expression analysis by PCR and immunofluorescence [Kuraoka 2011]
Natural substrates and products in Bos taurus: cytosine in single-stranded DNA + H2O -> uracil in single-stranded DNA + NH3 [Verma 2010]
Source tissue in Bos taurus: liver [Verma 2010]; mesenteric lymph node [Verma 2010]; not detected in muscle [Verma 2010]; spleen [Verma 2010]
Subunits in Bos taurus: x * 24052, calculated from sequence [Verma 2010]; x * 26000, enzyme containing vector-encoded detection and purification tags, SDS-PAGE [Verma 2010]
Molecular weight in Bos taurus: 24050 Da (calculated from sequence) [Verma 2010]; 24052 Da (x * 24052, calculated from sequence) [Verma 2010]; 26000 Da (x * 26000, enzyme containing vector-encoded detection and purification tags, SDS-PAGE) [Verma 2010]
Cloning in Bos taurus: expressed in Escherichia coli [Verma 2010]
Natural substrates and products in Oryctolagus cuniculus: cytosine in single-stranded DNA + H2O -> uracil in single-stranded DNA + NH3 (activation-induced deaminase (AID) is involved in processes leading to antibody diversification: somatic hypermutation, gene conversion, and class-switch recombination) [Yang 2005]
Substrates and products in Oryctolagus cuniculus: cytosine in single-stranded DNA + H2O -> uracil in single-stranded DNA + NH3 [Yang 2005]
Function in Oryctolagus cuniculus: physiological function (activation-induced deaminase (AID) is involved in processes leading to antibody diversification: somatic hypermutation, gene conversion, and class-switch recombination) [Yang 2005]
Source tissue in Oryctolagus cuniculus: vermiform appendix [Yang 2005]
Subunits in Oryctolagus cuniculus: dimer (2 * 26000, SDS-PAGE) [Yang 2005]; monomer (1 * 26000, SDS-PAGE) [Yang 2005]
Molecular weight in Oryctolagus cuniculus: 26000 Da (2 * 26000, SDS-PAGE) [Yang 2005]; 26000 Da (1 * 26000, SDS-PAGE) [Yang 2005]
Substrates and products in Loxodonta africana: cytosine in single-stranded DNA + H2O -> uracil in single-stranded DNA + NH3 [Li 2019]; enzyme is able to deaminate 5-methylcytosine in DNA [Li 2019]
Function in Loxodonta africana: physiological function (APOBEC3Z1 induces double strand DNA breaks and apoptosis upon expression in HeLa cells) [Li 2019]
Localisation in Loxodonta africana: cytoplasm [Li 2019]; nucleus [Li 2019]
Source tissue in Loxodonta africana: liver [Li 2019]
Subunits in Loxodonta africana: x * 20900, calculated from sequence [Li 2019]
Cloning in Loxodonta africana: expression in HeLa cell and HEK 293T cell [Li 2019]
Function in Escherichia coli O157:H7: physiological function (the enzyme initiates somatic hypermutation and class-switch recombination by deaminating C -> U during transcription of Ig-variable and Ig-switch region DNA, which is essential to produce high-affinity antibodies) [Pham 2016]
Variants in Escherichia coli O157:H7: K52A (2fold reduction in processivity) [Pham 2016]; Q175A (2fold reduction in processivity) [Pham 2016]; R171A (2fold reduction in processivity) [Pham 2016]; R178A (2fold reduction in processivity) [Pham 2016]
Crystal structure in Escherichia coli O157:H7: sitting drop vapor diffusion technique at 4°C, crystal structure of enzyme variant AIDv(DELTA15), at 2.8 A resolution [Pham 2016]
Purification in Escherichia coli O157:H7: Sf9 expressed GST-tagged enzyme [Pham 2016]
Natural substrates and products in Pleurodeles waltl: activation-induced cytidine deaminase is function in Pleurodeles waltl. The lack of class switch recombination activity in Pleurodeles waltl is therefore not due to a defect in expression or function of activation-induced cytidine deaminase [Bascove 2010]
Function in Pleurodeles waltl: physiological function (the enzyme is involved in immunoglobulin affinity maturation, gene conversion and class switch recombination. This protein is therefore a major actor in the creation of the antibody repertoire) [Bascove 2010]
Source tissue in Pleurodeles waltl: spleen (predominantly expressed in the spleen. The enzyme is expressed early during embryonic development of Pleurodeles waltl) [Bascove 2010]
Molecular weight in Pleurodeles waltl: activation-induced cytidine deaminase mRNA is not alternatively spliced in Pleurodeles waltl [Bascove 2010]
Application in Petromyzon marinus: molecular biology (a target-AID base editor, designed to recruit cytidine deaminase (CDA) to the target DNA locus via the CRISPR/Cas9 system, can directly induce C to T mutation without double-strand breaks and donor DNA. This system is adopted in Yarrowia lipolytica for multiplex gene disruption. Target-specific gRNA(s) and a fusion protein consisting of a nickase Cas9, CDA1, and uracil DNA glycosylase inhibitor are expressed from a single plasmid to disrupt target genes by introducing a stop codon via C to T mutation within the mutational window. Using this Target-AID system, single gene disruption and simultaneous double gene disruption are achieved with the efficiencies up to 94% and 31%, respectively) [Bae 2019]

Enzyme: EC 3.5.4.38: single-stranded DNA cytosine deaminase.
Protein in Mus musculus: Aicda (Q9WVE0) [Wang 2013, Muramatsu 1999, Li 2012, McBride 2008, Gazumyan 2011, Staszewski 2011, Basu 2005, McBride 2006, Cheng 2009, Kumar 2019]; gene Aicda [Kuraoka 2011]
Names used in Mus musculus: activation-induced deaminase [Wang 2013, Muramatsu 1999, Li 2012, McBride 2006, Cheng 2009]; AID [Wang 2013, Muramatsu 1999, Li 2012, McBride 2008, Gazumyan 2011, Staszewski 2011, Basu 2005, McBride 2006, Cheng 2009]; activation-induced cytidine deaminase [McBride 2008, Gazumyan 2011, Staszewski 2011, Basu 2005, Kuraoka 2011]; AICDA [Kuraoka 2011, Kumar 2019]
Protein in Bos taurus: AICDA (Q2PT36) (Holstein Friesian cross calf) [Verma 2010]
Names used in Bos taurus: activation-induced deaminase [Verma 2010]; AICDA [Verma 2010]; AID [Verma 2010]
Protein in Oryctolagus cuniculus: AICDA (Q3BAF8) [Yang 2005]
Names used in Oryctolagus cuniculus: activation-induced cytidine deaminase [Yang 2005]; AICDA [Yang 2005]; AID [Yang 2005]
Protein in Loxodonta africana: A0A4Y5QRZ7 [Li 2019]
Names used in Loxodonta africana: APOBEC3A [Li 2019]; APOBEC3Z1 [Li 2019]
Protein in Escherichia coli O157:H7: malE (P0AEY0) [Pham 2016]
Names used in Escherichia coli O157:H7: AID [Pham 2016]
Protein in Pleurodeles waltl: aid (D5GRW1) [Bascove 2010]
Names used in Pleurodeles waltl: activation-induced cytidine deaminase [Bascove 2010]; AID [Bascove 2010]
Protein in Petromyzon marinus: studied in [Bae 2019]
Names used in Petromyzon marinus: activation-induced cytidine deaminase [Bae 2019]; CDA1 [Bae 2019]

References:
[Wang 2013] Wang, J.H. The role of activation-induced deaminase in antibody diversification and genomic instability (2013), Immunol. Res., 55, 287-297.
[Muramatsu 1999] Muramatsu, M.; Sankaranand, V.S.; Anant, S.; Sugai, M.; Kinoshita, K.; Davidson, N.O.; Honjo, T. Specific expression of activation-induced cytidine deaminase (AID), a novel member of the RNA-editing deaminase family in germinal center B cells (1999), J. Biol. Chem., 274, 18470-18476.
[Li 2012] Li, G.; Pone, E.J.; Tran, D.C.; Patel, P.J.; Dao, L.; Xu, Z.; Casali, P. Iron inhibits activation-induced cytidine deaminase enzymatic activity and modulates immunoglobulin class switch DNA recombination (2012), J. Biol. Chem., 287, 21520-21529.
[McBride 2008] McBride, K.M.; Gazumyan, A.; Woo, E.M.; Schwickert, T.A.; Chait, B.T.; Nussenzweig, M.C. Regulation of class switch recombination and somatic mutation by AID phosphorylation (2008), J. Exp. Med., 205, 2585-2594.
[Gazumyan 2011] Gazumyan, A.; Timachova, K.; Yuen, G.; Siden, E.; Di Virgilio, M.; Woo, E.M.; Chait, B.T.; San-Martin, B.R.; Nussenzweig, M.C.; McBride, K.M. Amino-terminal phosphorylation of activation-induced cytidine deaminase suppresses c-myc/IgH translocation (2011), Mol. Cell. Biol., 31, 442-449.
[Staszewski 2011] Staszewski, O.; Baker, R.E.; Ucher, A.J.; Martier, R.; Stavnezer, J.; Guikema, J.E. Activation-induced cytidine deaminase induces reproducible DNA breaks at many non-Ig loci in activated B cells (2011), Mol. Cell., 41, 232-242.
[Bascove 2010] Bascove, M.; Frippiat, J.P. Molecular characterization of Pleurodeles waltl activation-induced cytidine deaminase (2010), Mol. Immunol., 47, 1640-1649.
[Basu 2005] Basu, U.; Chaudhuri, J.; Alpert, C.; Dutt, S.; Ranganath, S.; Li, G.; Schrum, J.P.; Manis, J.P.; Alt, F.W. The AID antibody diversification enzyme is regulated by protein kinase A phosphorylation (2005), Nature, 438, 508-511.
[Yang 2005] Yang, G.; Obiakor, H.; Sinha, R.K.; Newman, B.A.; Hood, B.L.; Conrads, T.P.; Veenstra, T.D.; Mage, R.G. Activation-induced deaminase cloning, localization, and protein extraction from young VH-mutant rabbit appendix (2005), Proc. Natl. Acad. Sci. USA, 102, 17083-17088.
[McBride 2006] McBride, K.M.; Gazumyan, A.; Woo, E.M.; Barreto, V.M.; Robbiani, D.F.; Chait, B.T.; Nussenzweig, M.C. Regulation of hypermutation by activation-induced cytidine deaminase phosphorylation (2006), Proc. Natl. Acad. Sci. USA, 103, 8798-8803.
[Cheng 2009] Cheng, H.L.; Vuong, B.Q.; Basu, U.; Franklin, A.; Schwer, B.; Astarita, J.; Phan, R.T.; Datta, A.; Manis, J.; Alt, F.W.; Chaudhuri, J. Integrity of the AID serine-38 phosphorylation site is critical for class switch recombination and somatic hypermutation in mice (2009), Proc. Natl. Acad. Sci. USA, 106, 2717-2122.
[Kuraoka 2011] Kuraoka, M.; Holl, T.M.; Liao, D.; Womble, M.; Cain, D.W.; Reynolds, A.E.; Kelsoe, G. Activation-induced cytidine deaminase mediates central tolerance in B cells (2011), Proc. Natl. Acad. Sci. USA, 108, 11560-11565.
[Verma 2010] Verma, S.; Goldammer, T.; Aitken, R. Cloning and expression of activation induced cytidine deaminase from Bos taurus (2010), Vet. Immunol. Immunopathol., 134, 151-159.
[Bae 2019] Bae, S.J.; Park, B.G.; Kim, B.G.; Hahn, J.S. Multiplex gene disruption by targeted base editing of Yarrowia lipolytica genome using cytidine deaminase combined with the CRISPR/Cas9 system (2019), Biotechnol. J., 2019, e1900238 .
[Li 2019] Li, X.; Caval, V.; Wain-Hobson, S.; Vartanian, J.P. Elephant APOBEC3A cytidine deaminase induces massive double-stranded DNA breaks and apoptosis (2019), Sci. Rep., 9, 728 .
[Kumar 2019] Kumar, R.; Evans, T. Activation-induced cytidine deaminase regulates fibroblast growth factor/extracellular signal-regulated kinases signaling to achieve the naive pluripotent state during reprogramming (2019), Stem Cells, 37, 1003-1017 .
[Pham 2016] Pham, P.; Afif, S.A.; Shimoda, M.; Maeda, K.; Sakaguchi, N.; Pedersen, L.C.; Goodman, M.F. Structural analysis of the activation-induced deoxycytidine deaminase required in immunoglobulin diversification (2016), DNA Repair, 43, 48-56 .